# (+)-Adlumine
KEGG compound C09324

Properties:
  Formula: C21H21NO6
  Exact mass: 383.1369
  Mol weight: 383.3945

Classification:
  Phytochemical compounds > Alkaloids > Alkaloids derived from tyrosine > Isoquinoline alkaloids

Cross-references:
  CAS: 524-46-9
  PubChem: 11515
  ChEBI: 9
  KNApSAcK: C00001792
  3DMET: B02863
  NIKKAJI: J15.238B
